Pathway figure: Choline metabolism in malignant transformation
Paper: Choline metabolism in malignant transformation. Kristine Glunde, et al. Nat Rev Cancer. ;11(12):835-848. PMC4337883, F2
Candidate Homo sapiens genes, from OCR of the figure and alias matching: SP1, RALGDS, NHS, CHPT1
Candidate Mus musculus genes, from OCR of the figure and alias matching: Sp1, ras, Ralgds, fa, Chpt1, ptd

Caption: Oncogenic signalling pathways (part a) that interact with the choline metabolic pathway (part b) are shown. Grey arrows represent the choline metabolism pathway, proteins in grey catalyse the reaction that is depicted by the corresponding grey arrow. Dashed grey arrows indicate the regulation of enzyme activity in the choline metabolism pathway. Black arrows indicate connections to the oncogenic signalling pathways shown in part a. Solid black arrows indicate increased or decreased enzyme activity, dashed black arrows indicate increased gene transcription. AP1, activator protein 1; CHK, choline kinase; CHPT1, diacylglycerol cholinephosphotransferase 1; CCT, CTP:phosphocholine cytidylyltransferase; DAG, diacylglycerol; FA, fatty acid; GPC, glycerophosphocholine; HIF1, hypoxia-inducible factor 1; JNK, JUN N-terminal kinase; PC-PLC, phosphatidylcholine-specific phospholipase C; PC-PLD, phosphatidylcholine-specific phospholipase D; PLA2, phosphatidylcholine-specific phospholipase A2; PCho, phosphocholine; PtdCho, phosphatidylcholine; RALGDS, RAL GTPase guanine nucleotide dissociation stimulator; RTK, receptor tyrosine kinase; SREBP, sterol regulatory element binding protein.
